Pilocarpine nitrate (USP)
KEGG drug D05478
Also called: Pilagan (TN)

[Properties]
* Formula: C11H16N2O2. HNO3
* Exact mass: 271.1168
* Mol weight: 271.27

[Efficacy]
* Miotic, Muscarinic acetylcholine receptor agonist

[Targets]
* CHRM3
* CHRM2

[Pathways of the targets]
* Neuroactive ligand-receptor interaction (hsa04080)
* Cholinergic synapse (hsa04725)
* Salivary secretion (hsa04970)

[Metabolism]
* Enzyme: CYP2A6

[Class]
* Neuropsychiatric agent
* DG01490  Muscarinic cholinergic receptor agonist
* DG01719  Parasympathomimetic agent
* Ophthalmic agent
* DG03201  Intraocular pressure lowering agent
* Metabolizing enzyme substrate
* DG01638  CYP2A6 substrate

[Classification]
* Anatomical Therapeutic Chemical (ATC) classification > N NERVOUS SYSTEM > N07 OTHER NERVOUS SYSTEM DRUGS > N07A PARASYMPATHOMIMETICS > N07AX Other parasympathomimetics > N07AX01 Pilocarpine
* Anatomical Therapeutic Chemical (ATC) classification > S SENSORY ORGANS > S01 OPHTHALMOLOGICALS > S01E ANTIGLAUCOMA PREPARATIONS AND MIOTICS > S01EB Parasympathomimetics > S01EB01 Pilocarpine
* Drug groups > Neuropsychiatric agent > DG01490  Muscarinic cholinergic receptor agonist > DG00992  Pilocarpine
* Drug groups > Neuropsychiatric agent > DG01719  Parasympathomimetic agent > DG00992  Pilocarpine
* Drug groups > Ophthalmic agent > DG03201  Intraocular pressure lowering agent > DG00992  Pilocarpine
* Drug groups > Metabolizing enzyme substrate > DG01638  CYP2A6 substrate > DG00992  Pilocarpine
* Target-based classification of drugs > G Protein-coupled receptors > Rhodopsin family > Acetylcholine (muscarinic) > CHRM2
* Target-based classification of drugs > G Protein-coupled receptors > Rhodopsin family > Acetylcholine (muscarinic) > CHRM3
* Drug metabolizing enzymes and transporters [br08309.html] > Drug metabolizing enzymes

[Comment]
* ATC code: N07AX01 S01EB01
* Chemical structure group: DG00992
* Product (DG00992): D02200<JP/US>

[Cross-references]
* CAS: 148-72-1
* PubChem: 47207147
* LigandBox: D05478
* NIKKAJI: J262.833C
